MNXR129695: L-gulonate 3-dehydrogenase

Reaction: NADH (MNXM10) + H(+) (MNXM1) + acetoacetate (MNXM729595) = (S)-3-hydroxybutanoate (MNXM1104966) + NAD(+) (MNXM8)
Mass and charge balanced.
Compounds:
- NADH (MNXM10; chebi:57945), C21H27N7O14P2, charge -2, SMILES NC(=O)C1=CN([C@@H]2O[C@H](COP(=O)([O-])OP(=O)([O-])OC[C@H]3O[C@@H](N4C=NC5=C4N=CN=C5N)[C@H](O)[C@@H]3O)[C@@H](O)[C@H]2O)C=CC1
- H(+) (MNXM1; mnx:PROTON), H, charge 1, SMILES [H+]
- acetoacetate (MNXM729595; chebi:13705), C4H5O3, charge -1, SMILES CC(=O)CC(=O)[O-]
- (S)-3-hydroxybutanoate (MNXM1104966; chebi:11047), C4H7O3, charge -1, SMILES C[C@H](O)CC(=O)[O-]
- NAD(+) (MNXM8; chebi:57540), C21H26N7O14P2, charge -1, SMILES NC(=O)C1=CC=C[N+]([C@@H]2O[C@H](COP(=O)([O-])OP(=O)([O-])OC[C@H]3O[C@@H](N4C=NC5=C4N=CN=C5N)[C@H](O)[C@@H]3O)[C@@H](O)[C@H]2O)=C1
EC numbers: 1.1.1.45 (L-gulonate 3-dehydrogenase)

The same reaction in each source database:
- SABIO-RK 10411: NADH + H+ + Acetoacetate = NAD+ + (S)-3-Hydroxybutanoate
